Reaction: alpha-D-ribofuranose 5-phosphate + ATP = 3 H(+) + ADP + alpha-D-ribose 1,5-bisphosphate
Mass and charge balanced.
Compounds:
- alpha-D-ribofuranose 5-phosphate (MNXM1363910; chebi:18189), C5H11O8P, charge 0, SMILES O=P(O)(O)OC[C@H]1O[C@H](O)[C@H](O)[C@@H]1O
- ATP (MNXM3; chebi:30616), C10H12N5O13P3, charge -4, SMILES NC1=NC=NC2=C1N=CN2[C@@H]1O[C@H](COP(=O)([O-])OP(=O)([O-])OP(=O)([O-])[O-])[C@@H](O)[C@H]1O
- H(+) (MNXM1; mnx:PROTON), H, charge 1, SMILES [H+]
- ADP (MNXM40333; chebi:456216), C10H12N5O10P2, charge -3, SMILES NC1=NC=NC2=C1N=CN2[C@@H]1O[C@H](COP(=O)([O-])OP(=O)([O-])[O-])[C@@H](O)[C@H]1O
- alpha-D-ribose 1,5-bisphosphate (MNXM740983; chebi:68688), C5H8O11P2, charge -4, SMILES O=P([O-])([O-])OC[C@H]1O[C@H](OP(=O)([O-])[O-])[C@H](O)[C@@H]1O

The same reaction in each source database:
- KEGG: ATP + D-Ribose 5-phosphate <=> ADP + D-Ribose 1,5-bisphosphate
- MetaCyc: ATP + D-ribofuranose 5-phosphate => ADP + alpha-D-ribose 1,5-bisphosphate + H+
- Rhea: D-ribose 5-phosphate + ATP = alpha-D-ribose 1,5-bisphosphate + ADP + H(+)
- ModelSEED: ATP + ribose-5-phosphate = ADP + H+ + Ribose 1,5-bisphosphate
- ModelSEED: ATP + alpha-D-Ribose 5-phosphate = ADP + H+ + Ribose 1,5-bisphosphate

Names: ATP:D-ribose-5-phosphate 1-phosphotransferase; R01050; phosphoribokinase; phosphoribokinase (phosphorylating)
EC numbers: 2.7.1.18 (phosphoribokinase)
Source identifiers: KEGG R01050, MetaCyc PHOSPHORIBOKINASE-RXN, Rhea 21216, ModelSEED rxn00771, ModelSEED rxn15109
MetaNetX MNXR151181
